BioModels BIOMD0000000329: Kummer2000 - Oscillations in Calcium Signalling

Organism: Rattus norvegicus
Publication: PMID 10968983
Annotated as: GO:0019722

Kummer2000 - Oscillations in Calcium Signalling
Simplified (3-variable) calcium oscillation model Kummer et al. (2000) Biophys. J. 79, 1188-1195 This model is defined in a small compartment with low concentrations. You can run it first with the LSODA ODE solver and then with the Gillespie Monte Carlo method (in Time Course widget). This illustrates that at low particle numbers, as here, the stochastic simulation and the ODE approach produce different results (the stochastic approach is more correct in these circumstances). This file also demonstrates the use of several different plots to visualize results, including a histogram.
This model is described in the article:
Switching from simple to complex oscillations in calcium signaling.
Kummer U, Olsen LF, Dixon CJ, Green AK, Bornberg-Bauer E, Baier G.
Biophys. J. 2000 Sep; 79(3): 1188-1195
Abstract:
We present a new model for calcium oscillations based on experiments in hepatocytes. The model considers feedback inhibition on the initial agonist receptor complex by calcium and activated phospholipase C, as well as receptor type-dependent self-enhanced behavior of the activated G(alpha) subunit. It is able to show simple periodic oscillations and periodic bursting, and it is the first model to display chaotic bursting in response to agonist stimulations. Moreover, our model offers a possible explanation for the differences in dynamic behavior observed in response to different agonists in hepatocytes.

Compartments: compartment (size 1e-13) GO:0005623

Species
- G-alpha: symbol a; initial 0.01; UniProt Q9JID2 Gna11
- activePLC: symbol b; initial 0.01; UniProt P10687 Plcb1
- Calcium: symbol c; initial 0.01; CHEBI:29108

Reactions
1. R1: (nothing) => G-alpha
   rate = compartment * Constant_flux__irreversible(v)
   with v = 0.212
2. R2: (nothing) => G-alpha
   modifier: G-alpha
   rate = compartment * linear_activation(constant, a)
   with constant = 2.9
3. R3: G-alpha => (nothing)
   modifier: activePLC (raises the rate)
   rate = compartment * Irr_Michaelis_Menten__enzyme__userdefined(V, b, a, Km)
   with V = 1.52, Km = 0.19
4. R4: G-alpha => (nothing)
   modifier: Calcium (raises the rate)
   rate = compartment * Irr_Michaelis_Menten__enzyme__userdefined(V, c, a, Km)
   with V = 4.88, Km = 1.18
5. R5: (nothing) => activePLC
   modifier: G-alpha (raises the rate)
   rate = compartment * linear_activation(constant, a)
   with constant = 1.24
6. R6: activePLC => (nothing)
   rate = compartment * Henri_Michaelis_Menten__irreversible(b, Km, V)
   with Km = 29.09, V = 32.24
7. R7: (nothing) => Calcium
   modifier: G-alpha (raises the rate)
   rate = compartment * linear_activation(constant, a)
   with constant = 13.58
8. R8: Calcium => (nothing)
   rate = compartment * Henri_Michaelis_Menten__irreversible(c, Km, V)
   with Km = 0.16, V = 153

Functions
- Constant_flux__irreversible(v) = v
- Henri_Michaelis_Menten__irreversible(substrate, Km, V) = V * substrate / (Km + substrate)
- Irr_Michaelis_Menten__enzyme__userdefined(V, E, S, Km) = V * E * S / (Km + S)
- linear_activation(constant, Activator) = constant * Activator